Protein lipoylation via endogenous pathway in Anaplasma marginale (strain St. Maries)

Class: Protein modification

Sub-pathway: protein N(6)-(lipoyl)lysine from octanoyl-[acyl-carrier-protein]
Step 1 of 2: Octanoyltransferase, gene lipB (AM941), UniProt Q5PA33, EC 2.3.1.181
  octanoyl-[ACP] + L-lysyl-[protein] = N(6)-octanoyl-L-lysyl-[protein] + holo-[ACP] + H(+) [RHEA:17665]
  Location: Cytoplasm
  Function: Catalyzes the transfer of endogenously produced octanoic acid from octanoyl-acyl-carrier-protein onto the lipoyl domains of lipoate-dependent enzymes. Lipoyl-ACP can also act as a substrate although octanoyl-ACP is likely to be the physiological substrate.
  Evidence for the pathway: by sequence model
Step 2 of 2: Lipoyl synthase, gene lipA (AM820), UniProt Q5PAD4, EC 2.8.1.8
  [[Fe-S] cluster scaffold protein carrying a second [4Fe-4S](2+) cluster] + N(6)-octanoyl-L-lysyl-[protein] + 2 oxidized [2Fe-2S]-[ferredoxin] + 2 S-adenosyl-L-methionine + 4 H(+) = [[Fe-S] cluster scaffold protein] + N(6)-[(R)-dihydrolipoyl]-L-lysyl-[protein] + 4 Fe(3+) + 2 hydrogen sulfide + 2 5'-deoxyadenosine + 2 L-methionine + 2 reduced [2Fe-2S]-[ferredoxin] [RHEA:16585]
  Cofactors: [4Fe-4S] cluster
  Location: Cytoplasm
  Function: Catalyzes the radical-mediated insertion of two sulfur atoms into the C-6 and C-8 positions of the octanoyl moiety bound to the lipoyl domains of lipoate-dependent enzymes, thereby converting the octanoylated domains into lipoylated derivatives.
  Evidence for the pathway: by sequence model
